Caption: Pathway of EET synthesis and action in the vascular wall. EETs may function as an EDHF by two possible mechanisms: (A) EETs act as transferrable factors released from the endothelium and acting on smooth muscle cells to cause activation of the large conductance, calcium (Ca)-sensitive potassium (KCa) channels. This leads to K efflux, an increase in the membrane potential (Em) or hyperpolarization and relaxation. (B) EETs act in an autocrine manner on endothelial cells to promote Ca influx through TRPV4 or TRPC3 and TRPC6 channels. Calcium activates small conductance (SK) and intermediate conductance (IK) KCa channels to cause hyperpolarization and release of K ions into the sub-endothelial space. Potassium ions stimulate the sodium-potassium ATPase or inward rectifying (Kir) K channel. The endothelial hyperpolarization and K ion mediate hyperpolarization and relaxation of vascular smooth muscle. Gap junctions provide electrical coupling between endothelial cells and smooth muscle cells
Paper: Epoxyeicosatrienoic Acids and Endothelium-Dependent Responses. William B. Campbell, et al. Pflugers Arch. ;459(6):881-895. PMC3373596, F2
Pathway figure: Pathway of EET synthesis and action in the vascular wall
